COPS8: innate immunity interactions
Curated in InnateDB. Organism: Homo sapiens.

COPS8 interacts with NEDD8 (physical association). affinity chromatography technology, PMID 21145461; anti tag coimmunoprecipitation, epithelial cell, embryonic kidney cell line, PMID 21145461
Complex of 6 interactors (physical association). anti bait coimmunoprecipitation, T cell, T-lymphocyte cell line, PMID 19444310
Complex of 8 interactors (physical association). chromatography technology, myeloblast, promyelocytic leukemia cell line, PMID 9535219
NOD1 physically interacts with COPS8 (physical interaction). anti tag coimmunoprecipitation, kidney cell line, PMID 17337451